5 reactions in ModelSEED biochemistry, ordered through shared intermediates.

1. Acetoacetate carboxy-lyase (acetone-forming) (rxn00995): H+ + Acetoacetate => CO2 + Acetone. EC 4.1.1.4; dG'0 -7.8 +/- 1.1 kcal/mol (Group contribution)
2. Propan-2-ol:NADP+ oxidoreductase (rxn01130): NADPH + H+ + Acetone <=> NADP + 2-Propanol. EC 1.1.1.80; dG'0 -1.8 +/- 1.0 kcal/mol (openTECR)
3. RXN-8632.c (rxn25047): NAD + (S)-Propane-1,2-diol <=> NADH + H+ + Acetol. dG'0 6.4 +/- 0.3 kcal/mol (eQuilibrator)
4. RXN-8630.c (rxn25044): O2 + Acetone + Reduced-Flavoproteins <=> H2O + H+ + Acetol + Oxidized-Flavoproteins. EC 1.14.14.1
5. unnamed reaction (rxn43476): O2 + Acetone + Reduced flavin <=> H2O + H+ + Acetol + Flavin

The MetaCyc pathway above is acetone degradation III (to propane-1,2-diol).
Classes: Acetone Degradation; Fatty Acid and Lipid Degradation; Degradation/Utilization/Assimilation